Organism: Herpetosiphon aurantiacus (strain ATCC 23779 / DSM 785 / 114-95)

Sub-pathway: N-formimidoyl-L-glutamate from L-histidine
Step 2 of 3: Urocanate hydratase, gene hutU (Haur_0629), UniProt A9AW39, EC 4.2.1.49
  4-imidazolone-5-propanoate = trans-urocanate + H2O [RHEA:13101]
  Cofactors: NAD(+)
  Location: Cytoplasm
  Evidence for the pathway: by sequence model
Step 3 of 3: Imidazolonepropionase, gene hutI (Haur_0607), UniProt A9AW17, EC 3.5.2.7
  4-imidazolone-5-propanoate + H2O = N-formimidoyl-L-glutamate [RHEA:23660]
  Cofactors: Zn(2+), Fe(3+)
  Location: Cytoplasm
  Evidence for the pathway: by sequence model

Pathway: L-histidine degradation into L-glutamate (amino-acid degradation) in Herpetosiphon aurantiacus (strain ATCC 23779 / DSM 785 / 114-95).
